Organism: Mus musculus

Receptors in cell-cell communication lists:
Nectin3 (Nectin-3): listed by Baccin 2020, CellChatDB v2, ConnectomeDB2025, NicheNet v1, OmniPath ligrecextra; CADM signalling; cell-cell contact; predicted; membrane ligand; curators' verdict: correct; PMID 22703826, 17823505
[this ligand] (Cell adhesion molecule 1): listed by Baccin 2020, CellChatDB v2, ConnectomeDB2025, NicheNet v1; CADM signalling; cell-cell contact; membrane ligand; curators' verdict: correct; PMID 24503895, 17250899, 25268382, 30131958, 17823505
Cadm3 (Cell adhesion molecule 3): listed by Baccin 2020, ConnectomeDB2025, NicheNet v1; predicted; membrane ligand; curators' verdict: correct; PMID 15741237, 30131958, 17823505
Crtam (Cytotoxic and regulatory T-cell molecule): listed by Baccin 2020, ConnectomeDB2025, LIANA mouse consensus; membrane ligand; curators' verdict: correct; PMID 15811952, 30131958, 17823505
Cadm2 (Cell adhesion molecule 2): listed by ConnectomeDB2025; inferred from the human pair; PMID 30131958
Cadm4 (Cell adhesion molecule 4): listed by ConnectomeDB2025; inferred from the human pair; PMID 30131958
Dlg1 (MAGUK scaffold protein DLG1): listed by NicheNet v1; predicted
Itgb4 (Integrin beta-4): listed by NicheNet v1; predicted

Ligand: Cadm1
Protein name: Cell adhesion molecule 1